Sarin
Canis lupus familiaris, Comparative Toxicogenomics Database, MeSH D012524

Sarin results in decreased activity of protein:
- ACHE, BCHE (PMID 16915560)

Interactions in context:
- [Obidoxime Chloride co-treated with Atropine] inhibits the reaction [Sarin results in decreased activity of ACHE protein] (PMID 16915560)
